APC/APC2 (adenomatosis polyposis coli homologs)
Signalling relations curated in SPIKE. Organism: Homo sapiens.

- Family with members: APC2, APC
- Upstream: AXIN1/2 activates (+) APC/APC2 by physical interaction [van Es 1999, PMID 10021369] [Fagotto 1999, PMID 10330403]